# UBE2D1
Type: protein
Organism: Homo sapiens
Identifier: P51668
Protein name: Ubiquitin-conjugating enzyme E2 D1

Curated causal relations that act on it:
- PEX12 (Peroxisome assembly protein 12) up-regulates the activity of UBE2D1 by binding.
  Evidence (PMID 19687296; in vitro): Here we report on the identification of the protein-ubiquitin ligases that are responsible for the ubiquitination of the peroxisomal protein import receptor Pex5. It is demonstrated that each of the three RING peroxins Pex2, Pex10, and Pex12 exhibits ubiquitin-protein isopeptide ligase activity. Our results show that Pex2 mediates the Ubc4-dependent polyubiquitination whereas Pex12 facilitates the Pex4-dependent monoubiquitination of Pex5.While polyubiquitinated Pex5 is degraded by the proteasome, monoubiquitinated Pex5 is destined for a new round of the receptor cycle.
- SMURF2 (E3 ubiquitin-protein ligase SMURF2) up-regulates the activity of UBE2D1 by ubiquitination at Lys144 (HAREWTQkYAM).
  Evidence (PMID 24709419; Homo sapiens): Our data further show that SMURF2 monoubiquitinates UBCH5 at lysine 144 to form an active complex required for efficient degradation of a RAS family E3, beta transducing repeat containing protein 1 (beta-TrCP1).
- Ub:E1 (UBA1 substrate) (complex: UBA1, Ubiquitin) up-regulates the activity of UBE2D1 by ubiquitination.
  Evidence (PMID 34199813; Homo sapiens): The ubiquitination process is mediated sequentially by three classes of enzymes consisting of a Ub-activating enzyme E1, a Ub-conjugating enzyme E2, and a Ub ligase E3. Ub is first activated by E1 in an adenosine 5′-triphosphate (ATP)-dependent manner t
- Ub:E1 (UBA6 substrate) (complex: UBA6, Ubiquitin) up-regulates the activity of UBE2D1 by ubiquitination.
  Evidence (PMID 34199813; Homo sapiens): The ubiquitination process is mediated sequentially by three classes of enzymes consisting of a Ub-activating enzyme E1, a Ub-conjugating enzyme E2, and a Ub ligase E3. Ub is first activated by E1 in an adenosine 5′-triphosphate (ATP)-dependent manner t